COLEC11 (Homo sapiens): relations recorded in HumanCyc
Pathway Commons derived these pairs by rule from the database's reactions. Any PMIDs belong to those reactions, and may not test the pair.

COLEC11 catalyses a step that follows the step catalysed by OGA [PMID 11788610].
COLEC11 controls consumption of Protein serine.